EC 1.1.1.43: phosphogluconate 2-dehydrogenase (BRENDA) (part 2 of 2)
Reaction: 6-phospho-D-gluconate + NAD(P)+ = 6-phospho-2-dehydro-D-gluconate + NAD(P)H + H+

Protein in Xenopus sp.: studied in [Swezey 1992]
Natural substrates and products in Xenopus sp.: 6-phospho-D-gluconate + NAD(P)+ <=> 6-phospho-2-dehydro-D-gluconate + NAD(P)H [Swezey 1992]
Source tissue in Xenopus sp.: embryo [Swezey 1992]

Protein in Saccharomyces cerevisiae: yeast [Frampton 1961]
Natural substrates and products in Saccharomyces cerevisiae: 6-phospho-D-gluconate + NAD(P)+ <=> 6-phospho-2-dehydro-D-gluconate + NAD(P)H [Frampton 1961]

Protein in Ankistrodesmus braunii / Ankistrodesmus braunii C.C.A.P 202/7C: C.C.A.P 202/7C [Hipkin 1985]
Natural substrates and products in Ankistrodesmus braunii / Ankistrodesmus braunii C.C.A.P 202/7C: 6-phospho-D-gluconate + NAD(P)+ <=> 6-phospho-2-dehydro-D-gluconate + NAD(P)H (enzyme belongs to the oxidative pentose phosphate pathway) [Hipkin 1985]

Protein in Chlamydomonas reinhardtii: wild-type strain 2192, mutant strains nit A and nit B [Hipkin 1985]
Natural substrates and products in Chlamydomonas reinhardtii: 6-phospho-D-gluconate + NAD(P)+ <=> 6-phospho-2-dehydro-D-gluconate + NAD(P)H (enzyme belongs to the oxidative pentose phosphate pathway) [Hipkin 1985]

Protein in [Chlorella] fusca: studied in [Hipkin 1985]
Natural substrates and products in [Chlorella] fusca: 6-phospho-D-gluconate + NAD(P)+ <=> 6-phospho-2-dehydro-D-gluconate + NAD(P)H (enzyme belongs to the oxidative pentose phosphate pathway) [Hipkin 1985]

Protein in Nicotiana tabacum: tobacco [Bailey-Serres 1992]
Natural substrates and products in Nicotiana tabacum: 6-phospho-D-gluconate + NAD(P)+ <=> 6-phospho-2-dehydro-D-gluconate + NAD(P)H [Bailey-Serres 1992]

Protein in Glaesserella parasuis SH0165: studied in [Fu 2012]

References:
[Frampton 1961] Frampton, E.W.; Wood, W.A. Carbohydrate oxidation by Pseudomonas fluorescens VI. Conversion of 2-keto-6-phosphogluconate to pyruvate (1961), J. Biol. Chem., 236, 2571-2577.
[Hipkin 1985] Hipkin, C.R.; Cannons, A.C. Inorganic nitrogen assimilation and the regulation of glucose 6-phosphate dehydrogenase in unicellular algae (1985), Plant Sci., 41, 155-160.
[Bailey-Serres 1992] Bailey-Serres, J.; Nguyen, M.T. Purification and characterization of cytosolic 6-phosphogluconate dehydrogenase in isozymes from maize (1992), Plant Physiol., 100, 1580-1583.
[Swezey 1992] Swezey, R.R.; Epel, D. The use of caged substrates to assess the activity of 6-phosphogluconate dehydrogenase in living sea urchin eggs (1992), Exp. Cell Res., 201, 366-372.
[Fu 2012] Fu, S.; Yuan, F.; Zhang, M.; Tan, C.; Chen, H.; Bei, W. Cloning, expression and characterization of a cell wall surface protein, 6-phosphogluconate dehydrogenase, of Haemophilus parasuis (2012), Res. Vet. Sci., 93, 57-62.